Propanoate metabolism /// Synthesis and degradation of ketone bodies in an organism that the file does not name
Subsystem of OptFlux repository model iCM925, a genome-scale metabolic model of an organism that the file does not name. It holds 1 reaction and 1 gene.

- acac + h → acetone + co2 in the cytoplasm. ADC, encoded by Cbei_3835.